repinotan hydrochloride
organism not stated, Comparative Toxicogenomics Database, MeSH C111221

Interactions in context:
- repinotan hydrochloride binds to and results in increased activity of HTR1A protein (PMID 20802053, 22029386)
